Plata2010_P_falciparum_iTH366 (BioModels MODEL1007060000): AminoAcids NitrogenMetabolism
Organism: Plasmodium falciparum
8 reactions and 7 genes.

1. glutamate_dehydrogenase (GLUDxi), EC 1.4.1.2
   L Glutamate + H2O_H2O + NAD+ -> 2 Oxoglutarate + H_H + Nicotinamide adenine dinucleotide reduced + Ammonium_H4N  (cytosol)
   Genes: PF08_0132

2. glutamate dehydrogenase (NADP+) (GLUDy), EC 1.4.1.4
   L Glutamate + H2O_H2O + NADP+ <-> 2 Oxoglutarate + H_H + Nicotinamide adenine dinucleotide phosphate reduced + Ammonium_H4N  (cytosol)
   Genes: PF14_0164

3. Carbamoyl-phosphate synthase (ammonia) (CBPSam), EC 6.3.4.16
   2 ATP_C10H12N5O13P3 + Bicarbonate_CHO3 + Ammonium_H4N -> 2 ADP_C10H12N5O10P2 + Carbamoyl phosphate + 2 H_H + Phosphate_HO4P  (cytosol)
   Genes: PF13_0044

4. Glutamate-ammonia_ligase (GLNS), EC 6.3.1.2
   ATP_C10H12N5O13P3 + L Glutamate + Ammonium_H4N -> ADP_C10H12N5O10P2 + L Glutamine + H_H + Phosphate_HO4P  (cytosol)
   Genes: PFI1110w

5. glutamate dehydrogenase (NADP+) (GLUDy_ap), EC 1.4.1.4
   L Glutamate + H2O_H2O + NADP+ <-> 2 Oxoglutarate + H_H + Nicotinamide adenine dinucleotide phosphate reduced + Ammonium_H4N  (apicoplast)
   Genes: PF14_0286

6. nitrate reductase (NADH) (1_7_1_1_mt), EC 1.7.1.1
   H_H + Nitrate_NO3 + Nicotinamide adenine dinucleotide reduced -> H2O_H2O + Nitrite_NO2 + NAD+  (mitochondria)
   Genes: PF13_0353

7. nitrite reductase [NAD(P)H] (NTRIR2x_mt), EC 1.7.1.4
   5 H_H + 3 Nicotinamide adenine dinucleotide reduced + Nitrite_NO2 -> 2 H2O_H2O + 3 NAD+ + Ammonium_H4N  (mitochondria)
   Genes: PF07_0085

8. nitrate reductase (NADPH) (1_7_1_3_mt), EC 1.7.1.3
   H_H + Nitrate_NO3 + Nicotinamide adenine dinucleotide phosphate reduced -> H2O_H2O + Nitrite_NO2 + NADP+  (mitochondria)
   Genes: PF13_0353

Genes: PF13_0044, PFI1110w, PF08_0132, PF14_0164, PF14_0286, PF13_0353, PF07_0085